Possible Homo sapiens genes, matched automatically to the figure's text: ULK1, SIRT1, MTOR, CAT
Possible Mus musculus genes, matched automatically to the figure's text: Ulk1, Sirt1, Mtor, Cat

Caption: Molecular mechanisms linking toxic heavy metals to neurological disorders. (A). These metals disrupt the blood-brain barrier and trigger multiple molecular events, including neuroinflammation mediated by pro-inflammatory cytokines such as increased expression of IL and TNF-α, and increased oxidative stress. (B) This alters multiple signaling pathways, such as disruption in the AMPK signaling, increase NFᴋB, reduce transcriptional factors regulating cellular energy metabolism and mitochondrial proteins (such as ULK1, PGC-1α), thus impairing autophagy and promoting neuroinflammation. These metals also suppress the SIRT1 pathway, leading to increased deacetylation of p53, inhibiting NF-κB, which promotes β-secretase activity, causing the accumulation of non-amyloidogenic amyloid precursor protein and misfolded proteins like tau. Reactive oxygen species (ROS) induced by heavy metals can oxidize key cysteine residues in proteins. This can alter the MAPK signaling pathway by activating upstream kinases (MAP3Ks and MAP2Ks), thus enabling them to phosphorylate (P) their downstream targets. Metals can modulate the mTOR pathway, leading to decreased autophagy and increased Th17 cells that could lead to autoimmune attacks. (C) Alterations in these pathways have been implicated to lead to loss of dopaminergic neurons in the substantia nigra, amyloid beta formation, and multiple demyelinating plaques, implicated in Parkinson’s disease, Alzheimer’s disease, and multiple sclerosis, respectively. (D) Metals such as Pb enhance genetic and epigenetic changes, suggesting a mechanism through which it may alter gene expression. Abbreviations: AMPK: AMP-activated protein kinase, CAT: catalase, cJNK: c-Jun N-terminal Kinase, DNMT1: DNA methyltransferase 1, GPx: Glutathione peroxidase, GSH: Glutathione, IL: Interleukins, NF-ᴋB: Nuclear Factor kappa B, NAD: Nicotinamide Adenine Dinucleotide, NOX2: NADPH oxidase 2; MAPK: mitogen-activated protein kinase; MAPK3s: MAP kinase kinase kinases; MAPK2s: MAP kinase kinases; mTOR: mechanistic target of rapamycin, SIRT1: Sirtuin 1; SOD: Superoxide dismutase, PKC: Protein kinase C; TNF-α: Tumor Necrosis Factor-alpha, ULK1: Unc-51-like kinase 1
Paper: Tracing the threads: How toxic metals contribute to neurodegeneration. Elyse Wiebe, et al. IBRO Neurosci Rep. 2026 Jun;20(NA). PMC12800628, F3
Pathway figure: Molecular mechanisms linking toxic heavy metals to neurological disorders
